The Type VII or ESX Protein Secretion System (T7SS) Family (TC 3.A.24)

Transporter Classification Database family. Class 3: Primary Active Transporters; subclass 3.A: P-P-bond-hydrolysis-driven transporters. Superfamily: AAA-ATPase Superfamily. 5 transport systems.

3.A.24.1.1  The RD1 (ESX-1) protein secretion complex (Type VII protein secretion system, T7SS). EccA1 may be a secreted protein while ECCB1 - E1 may comprise the system (Houben et al. 2012). This system (ESX-1) is present in the avirulent species, Mycobacterium smegmatis, where it is involved in conjugation (Coros et al. 2008). ESX-1 uses the ESX-1-specific chaparone protein, EspG to interact with the secreted PE/PPE complex, while a homologous EspG specific for ESX-5 functions with the PE/PPE complex secreted by ESX-5. Thus, EspG proteins may be system-specific chaparones for T7SSs (Daleke et al. 2012). The main secreted virulence protein complex is a heterodimer: EsxA(ESAT-6)/EsxB(CFP-10) (Rosenberger et al. 2012). EccB, a periplasmic homoheximer with the ATP-binding active site shared by two adjacent subunits, may act as the energy provider in the transport of T7SS virulence factors and may be involved in the formation of a channel across the mycomembrane (Zhang et al. 2015). ESX-1 functions in resistance to and evasion of host responses. It induces phagosomal rupture which releases bacteria into the cytosol of the host phagocytes (Gröschel et al. 2016). ESX-1 secrete EsxA and EsxB, which form a heterodimer, seem to have differing functions as EsxA can disrupt lipid bilayers (RBC and artificial membranes. Thus EsxA may form pores as a prelude to membrane disruption (Gröschel et al. 2016).
Example: The RD1 complex (Rv3868, Rv3870-3877 and Rv3615c and Rv3614c) of Mycobacterium tuberculosis Rv3868 (EccA1) (O69733) Rv3869 (EccB1) (O69734) Rv3870 (EccCa1) (O69735) Rv3871 (EccCb1) (O69736) Rv3872 (EccC1a) (Q79F93) Rv3873 (EccC1b) (Q79F92) Rv3874 (Cfp-10) (P0A566) Rv3875 (Esat-6) (P0A564) Rv3876 (EspI) (O69740) Rv3877 (EccD1) (O69741) Rv1794 (EccE1) (O05462) Rv3615c (Snm9) (P65087) Rv3614c (Snm10) (O06269) [Mycobacteria]
Proteins: espD (O06269) - ESX-1 secretion-associated protein EspD - Mycobacterium tuberculosis (strain CDC 1551 / Oshkosh) - Secreted; eccA1 (O69733) - ESX-1 secretion system protein EccA1 - Mycobacterium tuberculosis (strain CDC 1551 / Oshkosh) - 1 TMS - Cytoplasm; eccCa1 (O69735) - ESX-1 secretion system protein EccCa1 - Mycobacterium tuberculosis (strain CDC 1551 / Oshkosh) - 3 TMS - Cell membrane / Multi-pass membrane protein; eccCb1 (O69736) - ESX-1 secretion system protein EccCb1 - Mycobacterium tuberculosis (strain CDC 1551 / Oshkosh) - 1 TMS - Cytoplasm; espI (O69740) - ESX-1 secretion-associated protein EspI - Mycobacterium tuberculosis (strain CDC 1551 / Oshkosh); eccD1 (O69741) - ESX-1 secretion system protein EccD1 - Mycobacterium tuberculosis (strain CDC 1551 / Oshkosh) - 11 TMS; esxB (P0A566) - ESAT-6-like protein EsxB - Mycobacterium tuberculosis (strain CDC 1551 / Oshkosh) - Secreted; espC (P65087) - ESX-1 secretion-associated protein EspC - Mycobacterium tuberculosis (strain CDC 1551 / Oshkosh); PPE68 (Q79F92) - PPE family immunomodulator PPE68 - Mycobacterium tuberculosis (strain CDC 1551 / Oshkosh) - 1 TMS - Secreted; PE35 (Q79F93) - PE family immunomodulator PE35 - Mycobacterium tuberculosis (strain CDC 1551 / Oshkosh) - Cytoplasm; eccB1 (O69734) - ESX-1 secretion system ATPase EccB1 - Mycobacterium tuberculosis (strain CDC 1551 / Oshkosh) - 1 TMS; eccE1 (O05462) - ESX-1 secretion system protein EccE1 - Mycobacterium tuberculosis (strain CDC 1551 / Oshkosh) - 3 TMS - Cell membrane / Multi-pass membrane protein
Structures: 3FAV
PMIDs: 9634230, 12218036, 14557536, 16368961, 19876390, 16973880, 17676952, 19099550, 16030141, 17328726, 14573626, 15039340, 17433643, 9846755, 11940590, 16135231, 18685700, 19682254, 18974091
Pfam: PF01580, PF00934, PF00823, PF04600, PF00004

3.A.24.2.1  The Esx-2 type VII protein secretion system
Example: Esx-2 protein secretion system of Mycobacterium tuberculosis EccA2 (O05460) EccB2 (O05449) EccD2 (O05457) EccE2 (O05459) [Mycobacteria]
Substrates: protein polypeptide chain
Proteins: eccA2 (O05460) - ESX-2 secretion system protein EccA2 - Mycobacterium tuberculosis (strain CDC 1551 / Oshkosh); eccB2 (O05449) - ESX-2 secretion system ATPase EccB2 - Mycobacterium tuberculosis (strain CDC 1551 / Oshkosh) - 1 TMS - Cell membrane / Single-pass membrane protein; eccD2 (O05457) - ESX-2 secretion system protein eccD2 - Mycobacterium tuberculosis (strain CDC 1551 / Oshkosh) - 11 TMS - Cell membrane / Multi-pass membrane protein; eccE2 (O05459) - ESX-2 secretion system protein EccE2 - Mycobacterium tuberculosis (strain CDC 1551 / Oshkosh) - 1 TMS

3.A.24.3.1  The Esx-3 type VII protein secretion system. Controlled by the iron-dependent regulator, IdeR and the Zn2+-uptake regulator, Zur. ESX-3 is involved in metal ion homeostasis, consistent with its essentiality for in vitro growth (Simeone et al. 2009). Exports the EsxG-EsxH complex which contains a Zn2+ binding site in EsxH and may function in Zn2+ acquisition (Ilghari et al. 2011). The system plays an essential role in siderophore-mediated iron uptake (Gröschel et al. 2016).
Example: Esx-3 of Mycobacterium tuberculosis EccA3 (O53687) EccB3 (O53688) EccC3 (O53659) EccD3 (O86362) EccE3 (O53696) [Mycobacteria]
Substrates: zinc(2+), protein polypeptide chain
Proteins: eccA3 (O53687) - ESX-3 secretion system protein EccA3 - Mycobacterium tuberculosis (strain CDC 1551 / Oshkosh); eccB3 (O53688) - ESX-3 secretion system ATPase EccB3 - Mycobacterium tuberculosis (strain CDC 1551 / Oshkosh); eccC3 (O53689) - ESX-3 secretion system protein EccC3 - Mycobacterium tuberculosis (strain CDC 1551 / Oshkosh); eccD3 (O86362) - ESX-3 secretion system protein EccD3 - Mycobacterium tuberculosis (strain CDC 1551 / Oshkosh); eccE3 (O53696) - ESX-3 secretion system protein EccE3 - Mycobacterium tuberculosis (strain CDC 1551 / Oshkosh)

3.A.24.4.1  The Type VII secretion system (T7SS or MPSS); the ESAT-6-like protein secretion system, ESX-5 (Abdallah et al., 2006; Sayes et al., 2012; Houben et al. 2012). Mediates the secretion of the EsxN, PPE [pro-pro-glu motif] and PE_PGRS proteins (Deng and Xie 2012). The EccB5, EccC5, EccD5 and EccE5 proteins form a membrane complex of about 1.5 MDa while EccA5 may be the channel-forming subunit that exports the substrate proteins (Bunduc et al. 2021). Thus, ESX-5 exports protein substrate (Houben et al. 2012). PE25/PPE41form a heterodimer that is targeted to the T7SS, ESX5, by a C-terminal signal in PE25 which is necessary but not sufficient for targeting to ESX5 (Daleke et al. 2012). An esx-5 mutant is strongly impaired in the uptake and utilization of hydrophobic carbon sources. Possibly the ESX-5 system is responsible for the transport of cell envelope proteins that are required for nutrient uptake (Ates et al. 2015). Mycobacterium tuberculosis releases membrane vesicles (MV) that modulate host immune responses and aid in iron acquisition, and the ESX-5 system seems to play a role, together with the SenX3-RegX3 complex which regulates the process (White et al. 2018). The 3-D structure of ESX-5 has been determined (Bunduc et al. 2021) (see ESX5 family description, paragraph 11 for details). The structure of the mycobacterial ESX-5 type VII secretion system pore complex has been determined (Beckham et al. 2021). The high-resolution structure of the 2.1-megadalton ESX-5 core complex captured a dynamic, secretion-competent conformation of the pore within a well-defined transmembrane section, sandwiched between two flexible protein layers at the cytosolic entrance and the periplasmic exit. Beckham et al. 2021 proposed that this flexibility endows the ESX-5 machinery with large conformational plasticity required to accommodate targeted protein secretion. A highly dynamic state of the pore may represent a fundamental principle of bacterial secretion machineries.
Example: The potential 8 protein ESX5 system of Mycobacterium tuberculosis Rv1782 (EccB5) (506 aas) (O53933) Rv1783 (EccC5a) (435 aas; resembles Rv3870 under TC# 9.A.25.1.1) (O53934) Rv1784 (EccC5b) (932 aas; resembles Rv3871 and regions of Rv3870 under TC# 9.A.25.1 as well as Spo and FtsK under TC# 3.A.12) (O53935) Rv1794 (300aas) (O53943) Rv1795 (EccD5) (503 aas; resembles Rv3877 under TC# 9.A.25) (O53944) MycP5 (585 aas; resembles proteins of the AT family under TC# 1.B.12: TC# 1.B.12.5.1 and 1.B.12.9.1) (O53945) Rv1797 (EccE5) (199aas) (O53946) Rv1798 (EccA5) (610 aas; resembles ATPases) (P63744) [Actinobacteria]
Substrates: protein polypeptide chain
Proteins: eccB5 (O53933) - ESX-5 secretion system ATPase EccB5 - Mycobacterium tuberculosis (strain CDC 1551 / Oshkosh) - 1 TMS; eccC5 (O53934) - ESX-5 secretion system protein EccC5 - Mycobacterium tuberculosis (strain CDC 1551 / Oshkosh) - 2 TMS - Cell membrane / Multi-pass membrane protein; eccC5 (O53935) - ESX-5 secretion system protein EccC5 - Mycobacterium tuberculosis (strain CDC 1551 / Oshkosh) - Cytoplasm; espG5 (O53943) - ESX-5 secretion-associated protein EspG5 - Mycobacterium tuberculosis (strain ATCC 25618 / H37Rv); eccD5 (O53944) - ESX-5 secretion system protein EccD5 - Mycobacterium tuberculosis (strain CDC 1551 / Oshkosh) - 11 TMS - Cell membrane / Multi-pass membrane protein; mycP5 (O53945) - Mycosin-5 - Mycobacterium tuberculosis (strain ATCC 25618 / H37Rv) - 3 TMS - Cell membrane / Multi-pass membrane protein; eccE5 (O53946) - ESX-5 secretion system protein EccE5 - Mycobacterium tuberculosis (strain CDC 1551 / Oshkosh) - 2 TMS - Cell membrane / Multi-pass membrane protein; eccA5 (P63744) - ESX-5 secretion system protein EccA5 - Mycobacterium tuberculosis (strain CDC 1551 / Oshkosh) - 1 TMS - Cytoplasm
Structures: 4KXR, 5XFS
PMIDs: 9634230, 12218036, 19876390, 19099550
Pfam: PF05108, PF01580, PF04600, PF00082, PF11203, PF00004

3.A.24.5.1  Esx-4 secretion system. Gray et al. 2016 showed that ESX-4 is essential for conjugal recipient activity in Mycobacterium smegmatis. Transcription of esx4 genes in the recipient requires coculture with a donor strain and a functional ESX-1 apparatus in the recipient. Conversely, mutation of the donor ESX-1 apparatus amplifies the esx4 transcriptional response in the recipient. The effect of ESX-1 on esx4 transcription correlates with conjugal DNA transfer efficiencies. Thus, intercellular communication via ESX-1 controls the expression of its evolutionary progenitor, ESX-4, to promote conjugation between mycobacteria. The eight proteins listed under this TC# are all encoded withing a single gene cluster (Gray et al. 2016). ESX-4 influences the secretion of the culture filtrate proteins Rv0125 and Rv1085c, which are also necessary for efficient heme utilization. Sankey et al. 2023 discovered that deletion of the alternative sigma factor SigM reduced M. tuberculosis (Mtb)heme utilization through two pathways and predicted that SigM is a global positive regulator of core heme utilization genes of both pathways. They presented direct evidence that some mycobacterial PPE (proline-proline-glutamate motif) proteins of the PPE protein family are pore-forming membrane proteins. They identified core components of both Mtb Heme utilization pathways and identified a novel channel-forming membrane protein of Mtb. The largest source of iron for Mtb in the human host is heme. The ancestral ESX-4 type VII secretion system is required for the efficient utilization of heme as a source of iron. This is another biological function identified for ESX-4 in Mtb. A most exciting finding is that some mycobacterial PPE (proline-proline-glutamate motif) proteins that have been implicated in the nutrient acquisition are membrane proteins that can form channels in a lipid bilayer (Sankey et al. 2023).
Example: EccB4 of 458 aas; Membrane protein with 1 N-terminal TMS (A0QSM7) EccD4 of 437 aas; Membrane protein with 11 predicted TMSs (A0QSM9) MycP4 of 442 aas with 2 TMSs (N- and C-terminal) as well as 7 central moderately hydrophobic peaks that could be, but were not predicted to be TMSs. Predicted to have serine endopeptidase activity. (A0QSM8) EccA4 of 574 aas; an AAA ATPase (A0QNI9) EccC4 of 1211 aas; FtsK/SpoIIIE ATPase (A0QSN0) EsxU of 103 aas; ESAT-6-like protein (L8FHH3). May be a secreted pore-forming protein (see TC# 1.C.95. EsxT of 98 aas; ESAT-6-like protein (L8FGI7). May be a secreted pore-forming protein (see TC# 1.C.95. [Esx-4 of Mycobacterium smegmatis Msmeg_1537 of 368 aas (A0QSN1)]
Substrates: protein polypeptide chain
Proteins: A0QSN1 - Conserved hypothetical alanine and valine rich protein - Mycobacterium smegmatis (strain ATCC 700084 / mc(2)155); A0QSM7 - Probable conserved membrane protein - Mycobacterium smegmatis (strain ATCC 700084 / mc(2)155) - 1 TMS; A0QSM9 - Uncharacterized protein - Mycobacterium smegmatis (strain ATCC 700084 / mc(2)155) - 11 TMS; A0QSM8 - Subtilase family protein - Mycobacterium smegmatis (strain ATCC 700084 / mc(2)155) - 3 TMS; eccA1 (A0QNI9) - ESX-1 secretion system protein EccA1 - Mycolicibacterium smegmatis (strain ATCC 700084 / mc(2)155) (Mycobacterium smegmatis) - 1 TMS; A0QSN0 - Cell division FtsK/SpoIIIE - Mycobacterium smegmatis (strain ATCC 700084 / mc(2)155) - 2 TMS; L8FHH3 - ESAT-6-like protein - Mycobacterium smegmatis (strain MKD8); L8FGI7 - ESAT-6-like protein - Mycobacterium smegmatis (strain MKD8)